MNXR184345: reaction in the MetaNetX namespace

Reaction: L-threonyl-5'-AMP + ACP = AMP
Not balanced or not checked.
Compounds:
- L-threonyl-5'-AMP (MNXM18960; chebi:64847), C14H20N6O9P, charge -1, SMILES C[C@@H](O)[C@H](N)C(=O)OP(=O)([O-])OC[C@H]1O[C@@H](N2C=NC3=C2N=CN=C3N)[C@H](O)[C@@H]1O
- ACP (MNXM740696; seedM:cpd11493)
- AMP (MNXM728294; chebi:456215), C10H12N5O7P, charge -2, SMILES NC1=NC=NC2=C1N=CN2[C@@H]1O[C@H](COP(=O)([O-])[O-])[C@@H](O)[C@H]1O

The same reaction in each source database:
- ModelSEED rxn41975: ACP + L-threonyl-AMP = AMP + H+
